Pigb (MGI:MGI:1891825)
Organism: Mus musculus
Type: Gene Ontology causal activity model

Annotated activities:
- Pigb acts causally upstream of or within GPI anchor metabolic process [sequence similarity: PMID 8861954]
Other statements:
- Pigb (located in endoplasmic reticulum membrane) [direct assay: PMID 8861954]